Targeting PI3K Pathway in Pancreatic Ductal Adenocarcinoma: Rationale and Progress
Targeting PI3K Pathway in Pancreatic Ductal Adenocarcinoma: Rationale and Progress. Siddharth Mehra, et al. Cancers (Basel). 2021 Sep;13(17):4434. PMC8430624, F1

Schematic representation of PI3K/AKT/mTOR signaling pathway and its implication on cellular processes. The image was created with BioRender.com (Agreement number ZS22VAMSID, accessed on 23 August 2021).
